Pathway figure: Pyrimidine nucleotide synthesis and chemical structure of PTC299
Paper: The DHODH inhibitor PTC299 arrests SARS-CoV-2 replication and suppresses induction of inflammatory cytokines. Jeremy Luban, et al. Virus Res. 2020 Nov 26 ;292:198246-198246. PMC7690341, F1
Text mining of the figure suggests these Homo sapiens genes: CAD, UPRT, UMPS, UCK1, UCK2, CDA

Caption: Pyrimidine nucleotide synthesis and chemical structure of PTC299. (A) Schematic of the salvage and de novo pathways of pyrimidine biosynthesis. The salvage pathway recycles pre-existing nucleotides from food or other extracellular sources and does not appear to be sufficient to support viral RNA replication. The percentages in red denote the respective extents to which the relative levels of specific nucleotides are reduced during PTC299 treatment (100 nM) of cultured HT1080 fibrosarcoma cells for 8 h (). (B) Chemical structure of PTC299.Abbreviations: CAD, complex of the following three enzymes: carbamoyl-phosphate synthetase 2, aspartate carbamoyl transferase, and dihydroorotase; CDA, cytidine deaminase; CMP, cytidine monophosphate; CTP, cytidine triphosphate; DHO, dihydroorotate; UCK1/2, Uridine-cytidine kinase 1 and Uridine-cytidine kinase 2; UDP, uridine diphosphate; UMP, uridine monophosphate; UPP, uridine phosphorylase; UPRT, uracil phosphoribosyl transferase; UTP, uridine triphosphate.
